# ULK1
Type: protein
Organism: Homo sapiens
Identifier: O75385
Protein name: Serine/threonine-protein kinase ULK1

Curated causal relations that act on it:
AMPK (complex: PRKAB2, PRKAG1, PRKAA2, PRKAA1, PRKAG3, PRKAG2, PRKAB1) up-regulates ULK1 by phosphorylation at Ser638 (FDFPKTPsSQNLLAL), Ser317 (SHLASPPsLGEMQQL), Ser556 (GLGCRLHsAPNLSDL).
  Evidence (PMID 19584320; Homo sapiens): In a screen for conserved substrates of ampk, we identified ulk1 and ulk2, mammalian orthologs of the yeast protein kinase atg1, which is required for autophagy.
  Evidence (PMID 21205641; Homo sapiens): In a screen for conserved substrates of ampk, we identified ulk1 and ulk2, mammalian orthologs of the yeast protein kinase atg1, which is required for autophagy.
  Evidence (PMID 21460634; Homo sapiens): Ampk and ulk1 interact and that the latter is phosphorylated by ampk. This phosphorylation leads to the direct activation of ulk1 by ampk bypassing mtor-inhibition.

PRKAA1 (5'-AMP-activated protein kinase catalytic subunit alpha-1) up-regulates the activity of ULK1 by phosphorylation; acting in AMPK.
  Evidence (PMID 21460634; Homo sapiens, HEK-293 cell): Ampk and ulk1 interact and that the latter is phosphorylated by ampk. This phosphorylation leads to the direct activation of ulk1 by ampk bypassing mtor-inhibition.

PRKAA2 (5'-AMP-activated protein kinase catalytic subunit alpha-2) up-regulates ULK1 by phosphorylation at Ser317 (SHLASPPsLGEMQQL), Ser638 (FDFPKTPsSQNLLAL), Ser556 (GLGCRLHsAPNLSDL); acting in AMPK.
  Evidence (PMID 21205641; Homo sapiens): In a screen for conserved substrates of ampk, we identified ulk1 and ulk2, mammalian orthologs of the yeast protein kinase atg1, which is required for autophagy.
  Evidence (PMID 19584320; Homo sapiens): In a screen for conserved substrates of ampk, we identified ulk1 and ulk2, mammalian orthologs of the yeast protein kinase atg1, which is required for autophagy.

PRKAB1 (5'-AMP-activated protein kinase subunit beta-1) up-regulates ULK1 by phosphorylation; acting in AMPK.
  Evidence (PMID 21460634; Homo sapiens): Ampk and ulk1 interact and that the latter is phosphorylated by ampk. This phosphorylation leads to the direct activation of ulk1 by ampk bypassing mtor-inhibition

RAB1A (Ras-related protein Rab-1A) up-regulates the activity of ULK1 by relocalization.
  Evidence (PMID 27334615; Homo sapiens): C9orf72 acts as an effector of Rab1a that recruits active Rab1a to theULK1 complex to promote translocation of the ULK1 complex to thephagophore during autophagy initiation

TRAF6 (TNF receptor-associated factor 6) stabilizes ULK1 by ubiquitination.
  Evidence (PMID 23524951; Homo sapiens, HEK-293 cell): AMBRA1, interacting with the E3-ligase TRAF6, supports ULK1 ubiquitylation by LYS-63-linked chains, and its subsequent stabilization, self-association and function.

KLHL20 (Kelch-like protein 20) destabilizes ULK1 by binding.
  Evidence (PMID 26687681; Homo sapiens, HEK-293 cell): Cul3-KLHL20 Ubiquitin Ligase Governs the Turnover of ULK1 and VPS34 Complexes to Control Autophagy Termination. KLHL20 promotes ubiquitination of phagophore-residing VPS34 and Beclin-1

SMCR8 (Guanine nucleotide exchange protein SMCR8) down-regulates the activity of ULK1 by binding.
  Evidence (PMID 28195531; Homo sapiens, HEK-293 cell): While focusing on the role of SMCR8 during autophagy initiation, we found that kinase activity and gene expression of ULK1 are increased upon SMCR8 depletion.

MTOR (Serine/threonine-protein kinase mTOR) down-regulates the activity of ULK1 by phosphorylation at Ser758 (PVVFTVGsPPSGSTP); acting in mTORC1.
  Evidence (PMID 21383122; Homo sapiens, U2-OS cell): When cells are replenished with rich medium, mtor is activated;it phosphorylates serine 638 and serine 758. The phosphorylation of ulk1 at serine 758 then leads to reassociation between ulk1 and ampk.
  Evidence (PMID 21460634; Homo sapiens, HEK-293 cell): mTORC1, which is often referred to as the gatekeeper to autophagy, is a key regulator of the Ulk1-Atg13-FIP200 kinase complex.11,14,25 Under nutrient-rich conditions, active mTORC1 associates with and inactivates the Ulk1-Atg13-FIP200 complex by phosphorylating Ulk1 and Atg13.
  Evidence (PMID 19690328; Homo sapiens): The complementary inhibitory mechanism in which mtorc1 phosphorylates the autophagy regulatory complex containing unc-51-like kinase 1 (ulk1), the mammalian atg13 protein, and focal adhesion kinase interacting protein of 200 kd (fip200) has also been elucidated.

PBK (Lymphokine-activated killer T-cell-originated protein kinase) down-regulates the activity of ULK1 by phosphorylation at Ser495 (GVLARKMsLGGGRPY), Ser469 (IRRSGSTsPLGFARA), Ser533 (AEMRGGRsPRPGSSA).
  Evidence (PMID 31378785; Homo sapiens, HEK-293T cell): We found that TOPK could directly bind with and phosphorylate ULK1 at Ser469, Ser495, and Ser533. The phosphorylation of ULK1 at Ser469, Ser495, and Ser533 by TOPK decreased the activity and stability of ULK1.

PRKCA (Protein kinase C alpha type) destabilizes ULK1 by phosphorylation at Ser423 (GRAGPFSsSRCGASV).
  Evidence (PMID 35931119; in vitro): Through mass spectrometry, we identified that ULK1 is O-GlcNAcylated at Ser409, which is distinct from the previously reported Thr635/Thr754 sites. It has been demonstrated that PKCα mediates phosphorylation of ULK1 at Ser423, which attenuates its stability by shunting ULK1 to the chaperone-mediated autophagy (CMA) pathway.

PRKCA (Protein kinase C alpha type) down-regulates the activity of ULK1 by phosphorylation at Ser423 (GRAGPFSsSRCGASV).
  Evidence (PMID 30154410; Homo sapiens): ULK1 is phosphorylated by PKCalpha at S423 in vivo and in vitro. PKCα phosphorylation of ULK1 does not change its kinase activity

STK38L (Serine/threonine-protein kinase 38-like) down-regulates the quantity of ULK1 by phosphorylation at Ser495 (GVLARKMsLGGGRPY).
  Evidence (PMID 35670107; Mus musculus): STK38L ubiquitination promotes its activation and phosphorylation of ULK1 at Ser495, rendering ULK1 in a permissive state for TRIM27-mediated hyper-ubiquitination

mTORC1 (complex: MTOR, RPTOR, DEPTOR, AKT1S1, MLST8) down-regulates ULK1 by phosphorylation.
  Evidence (PMID 19690328; Homo sapiens): The complementary inhibitory mechanism in which mtorc1 phosphorylates the autophagy regulatory complex containing unc-51-like kinase 1 (ulk1), the mammalian atg13 protein, and focal adhesion kinase interacting protein of 200 kd (fip200) has also been elucidated.

Cullin 3-RBX1-Skp1 (complex: RBX1, SKP1, CUL3) destabilizes ULK1 by polyubiquitination.
  Evidence (PMID 26687681; Homo sapiens, HEK-293 cell): Cul3-KLHL20 Ubiquitin Ligase Governs the Turnover of ULK1 and VPS34 Complexes to Control Autophagy Termination. KLHL20 promotes ubiquitination of phagophore-residing VPS34 and Beclin-1

SMCR8 (Guanine nucleotide exchange protein SMCR8) down-regulates the quantity of ULK1 by transcriptional regulation.
  Evidence (PMID 28195531; Homo sapiens, HEK-293 cell): While focusing on the role of SMCR8 during autophagy initiation, we found that kinase activity and gene expression of ULK1 are increased upon SMCR8 depletion. The latter phenotype involved association of SMCR8 with the ULK1 gene locus.

MUL1 (Mitochondrial ubiquitin ligase activator of NFKB 1) down-regulates the quantity of ULK1 by ubiquitination.
  Evidence (PMID 26018823; Homo sapiens): MUL1 promotes ubiquitination of ULK1. Overexpression of MUL1 and treatment with selenite promotes ULK1 degradation through the proteasome pathway.

MYCBP2 (E3 ubiquitin-protein ligase MYCBP2) down-regulates the quantity of ULK1 by ubiquitination.
  Evidence (PMID 31676756; Homo sapiens): Cell-based results demonstrate that the human PHR protein PAM restricts ULK1 protein levels (Fig. 5h, i), and is sufficient to ubiquitinate ULK1 in a proteasome-dependent manner (Fig. 5j). Human PAM ubiquitinates ULK1 and regulates ULK1 levels.

NEDD4L (E3 ubiquitin-protein ligase NEDD4-like) destabilizes ULK1 by ubiquitination at Lys933 (LCLSSTVkQVVRRLN).
  Evidence (PMID 27932573; Homo sapiens): NEDD4L ubiquitylates ULK1 at lysine 925 and lysine 933. Next, we found that down-regulation of the ULK1 protein by NEDD4L is blocked by proteasome inhibitors (MG132 and lactacystin), but not by lysosomal inhibitors (leupeptin and Clq; XREF_FIG and S2 C), indicating that NEDD4L triggers ULK1 degradation exclusively through the proteasome pathway.

TRIM27 (Zinc finger protein RFP) down-regulates the quantity of ULK1 by ubiquitination.
  Evidence (PMID 35670107; Mus musculus): STK38L ubiquitination promotes its activation and phosphorylation of ULK1 at Ser495, rendering ULK1 in a permissive state for TRIM27-mediated hyper-ubiquitination

TRIM27 (Zinc finger protein RFP) destabilizes ULK1 by ubiquitination at Lys572 (VVRPKLPkPPTDPLG), Lys569 (DLHVVRPkLPKPPTD).
  Evidence (PMID 35670107; Mus musculus): TRIM27 directly polyubiquitinates ULK1 at K568 and K571 sites with K48-linked ubiquitin chains, with proteasomal turnover maintaining control over basal ULK1 levels